Relations of Homo sapiens CDCP2 in Comparative Toxicogenomics Database, through Pathway Commons
Pathway Commons computed the links between genes from records about chemicals. Many just mean that two genes share a chemical or a treatment in the cited papers.

CDCP2 is affected by Arsenic [PMID 25304211]; CGP 52608 [PMID 28238834]; Resveratrol [PMID 23557933]; alpha phellandrene [PMID 25075043]; benzo[a]pyrene [PMID 27901495]; bisphenol A [PMID 31601247]; ethylbenzene [PMID 26018793]; fulvestrant [PMID 31601247]; toluene [PMID 26018793]; xylene [PMID 26018793].
CDCP2 is in a complex with RORA.